SBML model, repository sybila/biodivine-boolean-models: Yeast Apoptosis (part 1 of 2)

Publication: PMID 23233838

Programmed cell death (PCD) is an essential cellular mechanism that is evolutionary conserved, mediated through various pathways and acts by integrating different stimuli. Many diseases such as neurodegenerative diseases and cancers are found to be caused by, or associated with, regulations in the cell death pathways. Yeast Saccharomyces cerevisiae, is a unicellular eukaryotic organism that shares with human cells components and pathways of the PCD and is therefore used as a model organism. Boolean modeling is becoming promising approach to capture qualitative behavior and describe essential properties of such complex networks. Here we present large literature-based and to our knowledge first Boolean model that combines pathways leading to apoptosis (a type of PCD) in yeast. Analysis of the yeast model confirmed experimental findings of anti-apoptotic role of Bir1p and pro-apoptotic role of Stm1p and revealed activation of the stress protein kinase Hog proposing the maximal level of activation upon heat stress. In addition we extended the yeast model and created an in silico humanized yeast in which human pro- and anti-apoptotic regulators Bcl-2 family and Valosin-contain protein (VCP) are included in the model. We showed that accumulation of Bax in silico humanized yeast shows apoptotic markers and that VCP is essential target of Akt Signaling. The presented Boolean model provides comprehensive description of yeast apoptosis network behavior. Extended model of humanized yeast gives new insights of how complex human disease like neurodegeneration can initially be tested.

Compartments: extracellular; cytosol

Species
- CU2 [extracellular]: symbol S_2; fixed. Copper ion
- Adozelesin [extracellular]: symbol S_4; fixed. Drug input (external species)
- Stress [extracellular]: symbol S_16; fixed
- Mating [extracellular]: symbol S_26; fixed. Mating pheromone (external species)
- CPR3 [extracellular]: symbol S_32; fixed
- MG2 [extracellular]: symbol S_33; fixed
- H2O2 [extracellular]: symbol S_39; fixed. Hydroxide peroxide
- Heat [extracellular]: symbol S_40; fixed
- RedActinDyn [extracellular]: symbol S_42; fixed
- HK [extracellular]: symbol S_52; fixed
- AbnormalTelomer [extracellular]: symbol S_55; fixed. Abnormal telomerase (external species)
- AceticAcid [extracellular]: symbol S_56; fixed. Chemical input (external species)
- Salt [extracellular]: symbol S_68; fixed
- MDV1 [cytosol]: symbol S_1; initial 0; levels 0-1. Mitochondrial Division UniProt AccessionID: P47025
- SRO7 [cytosol]: symbol S_3; initial 0; levels 0-1. Suppressor of rho3 UniPro AccessionID: A6ZWS5
- CDC6 [cytosol]: symbol S_5; initial 0; levels 0-1. Cell division Cycle UniProt AccessionID: P09119
- SNO1 [cytosol]: symbol S_6; initial 0; levels 0-1. SNZ proximal open reading frame UniProt AccessionID: Q03144
- PTP3 [cytosol]: symbol S_7; initial 0; levels 0-1. Protein tyrosine phosphatase UniProt AccessionID: P40048
- SOD2 [cytosol]: symbol S_8; initial 0; levels 0-1. Superoxide dismutase Uniprot AccessionID: P00447
- MT-ALT [cytosol]: symbol S_9; initial 0; levels 0-1. Mitochondria alteration
- AdenylateCyclase [cytosol]: symbol S_10; initial 0; levels 0-1. Lyase enzyme
- NDI1 [cytosol]: symbol S_11; initial 0; levels 0-1. NADH dehydrogenase internal UniProt AccessionID: P32340
- SLT2 [cytosol]: symbol S_12; initial 0; levels 0-1. Syntaxin (SYN8) UniProt AccessionID: Q00772
- NMA111-CYT [cytosol]: symbol S_13; initial 0; levels 0-1. Nuclear mediator of apoptosis in cytososl UniProt AccessionID: P53920
- HOG1-Dep [cytosol]: symbol S_14; initial 0; levels 0-1. HOG1 dependent genes UniProt AccessionID: P32485
- H2B [cytosol]: symbol S_15; initial 0; levels 0-1. Histon 2B
- BIR1 [cytosol]: symbol S_17; initial 0; levels 0-1. Baculoviral IAP repeat-containing protein 1
- FIS1 [cytosol]: symbol S_18; initial 0; levels 0-1. Mitochondrial Fission UniProt AccessionID: P40515
- MT-Frag [cytosol]: symbol S_19; initial 0; levels 0-1. Mitochondria fragmentation
- CDC48 [cytosol]: symbol S_20; initial 0; levels 0-1. Cell division cycle UniProt AccessionID: P25694
- RAS2 [cytosol]: symbol S_21; initial 0; levels 0-1. Homologous to RAS proto-oncogene UniProt AccessionID: P01120
- ROS-MT [cytosol]: symbol S_22; initial 0; levels 0-1. Reactive oxygen species in mitochondria
- MSN2-4 [cytosol]: symbol S_23; initial 0; levels 0-1. Multicopy suppressor of SNF1 mutation
- AIF1-NUC [cytosol]: symbol S_24; initial 0; levels 0-1. Apoptosis-inducing factor in nucleus UniProt AccessionID: P52923
- TOR1 [cytosol]: symbol S_25; initial 0; levels 0-1. Target of rapamycin UniProt AccessionID: P35169
- DNA-Frag [cytosol]: symbol S_27; initial 0; levels 0-1. DNA fragmentation
- CytC-CYT [cytosol]: symbol S_28; initial 0; levels 0-1. CytochromC in cytososl UniProt AccessionID: P08574
- RPD3 [cytosol]: symbol S_29; initial 0; levels 0-1. Reduced potassium dependency UniProt AccessionID: P32561
- DRE2_TAH18 [cytosol]: symbol S_30; initial 0; levels 0-1. Dre2-TAH18 complex
- STE20-NUC [cytosol]: symbol S_31; initial 0; levels 0-1. Sterile in nucleus UniProt AccessionID: Q03497
- STE20-CYT [cytosol]: symbol S_34; initial 0; levels 0-1. Sterile in cytosol UniProt AccessionID: Q03497
- MAPK [cytosol]: symbol S_35; initial 0; levels 0-1. Map kinase cascade UniProt AccessionID: B3LT78
- Apoptosis [cytosol]: symbol S_36; initial 0; levels 0-1. Cell death
- SDP1 [cytosol]: symbol S_37; initial 0; levels 0-1. Stress-inducible dual specificity phosphatase UniProt AccessionID: P40479
- SVF1 [cytosol]: symbol S_38; initial 0; levels 0-1. Survival factor UniProt AccessionID: Q05515
- Protosom [cytosol]: symbol S_41; initial 0; levels 0-1. Protosom complex
- PKA [cytosol]: symbol S_43; initial 0; levels 0-1. Protein kinase A UniProt ID: P12370
- MCD1-MT [cytosol]: symbol S_44; initial 0; levels 0-1. Mitotic chromosome determinant in mitochondria
- MEC1 [cytosol]: symbol S_45; initial 0; levels 0-1. Mitosis entry checkpoint UniProt AccessionID: P38111
- YCA1 [cytosol]: symbol S_46; initial 0; levels 0-1. MetaCAspase UniProt AccessionID: Q08601
- MMI1 [cytosol]: symbol S_47; initial 0; levels 0-1. Translation machinery associated UniProt AccessionID: P35691
- NMA111-NUC [cytosol]: symbol S_48; initial 0; levels 0-1. Nuclear mediator of apoptosis in nucleus UniProt AccessionID: P53920
- AIF1-MT [cytosol]: symbol S_49; initial 0; levels 0-1. Apoptosis-inducing factor in mitochondria UniProt AccessionID: P52923
- NUC1-MT [cytosol]: symbol S_50; initial 0; levels 0-1. Nuclease 1 in mitochondria UniProt AccessionID: P08466
- RLM1 [cytosol]: symbol S_51; initial 0; levels 0-1. Resistance to lethality of MKK1P386 overexpression UniProt AccessionID: A6ZWG2
- STM1-CYT [cytosol]: symbol S_53; initial 0; levels 0-1. Translation initiation factor (TIF3) in cytososl UniProt AccessionID: P39015
- Tat-D [cytosol]: symbol S_54; initial 0; levels 0-1. 3' >> 5' exonuclease and endonuclease UniProt AccessionID: P34220
- POR1-2 [cytosol]: symbol S_57; initial 0; levels 0-1. Porin UniProt AccessionID: P04840, UniProt AccessionID: P40478
- FVY10 [cytosol]: symbol S_58; initial 0; levels 0-1. Function required for yeast viability UniProt AccessionID: P40492
- ESP1 [cytosol]: symbol S_59; initial 0; levels 0-1. Separase protein UniProt AccessionID: Q03018
- MCD1-NUC [cytosol]: symbol S_60; initial 0; levels 0-1. Mitotic chromosome determinant in nucleus UniProt AccessionID: Q12158
- NUC1-NUC [cytosol]: symbol S_61; initial 0; levels 0-1. Nuclease 1 in nucleus UniProt AccessionID: P08466
- KAP123 [cytosol]: symbol S_62; initial 0; levels 0-1. KaryoPherin UniProt AccessionID: P40069
- SOD1 [cytosol]: symbol S_63; initial 0; levels 0-1. Superoxide dismutase Uniprot AccessionID: P00445
- HOG1 [cytosol]: symbol S_64; initial 0; levels 0-1. High osmolarity glycerol response UniProt AccessionID: Q03213
- PTP2 [cytosol]: symbol S_65; initial 0; levels 0-1. Protein tyrosine phosphatase UniProt AccessionID: P29461
- CytC-MT [cytosol]: symbol S_66; initial 0; levels 0-1. CytochromC in mitochondria UniProt AccessionID: P07143
- ROS-CYT [cytosol]: symbol S_67; initial 0; levels 0-1. Reactive oxygen species in cytososl
- STM1-NUC [cytosol]: symbol S_69; initial 0; levels 0-1. Translation initiation factor (TIF3) in nucleus UniProt AccessionID: P39015
- EMC4 [cytosol]: symbol S_70; initial 0; levels 0-1. ER membrane protein complex UniProt AccessionID: P53073
- DesCyclinCCDK8 [cytosol]: symbol S_71; initial 0; levels 0-1. Destruction of cylinC/CDCk8
- CAMP [cytosol]: symbol S_72; initial 0; levels 0-1. Cyclic adenosine monophosphate
- HOS3 [cytosol]: symbol S_73; initial 0; levels 0-1. HDA one similar UniProt AccessionID: Q02959

Logical rules
- MDV1 [cytosol]: level 1 if S_52 = 1; otherwise 0
   inputs: HK [extracellular] (activates)
   *Housekeeping positively regulates MDV1
- SRO7 [cytosol]: level 1 if S_52 = 1; otherwise 0
   inputs: HK [extracellular] (activates)
   *Housekeeping positively regulates SRO7
- CDC6 [cytosol]: level 1 if S_4 = 1; otherwise 0
   inputs: Adozelesin [extracellular] (activates)
   *Adozelesin positively regulates CDC6
- SNO1 [cytosol]: level 1 if S_52 = 1; otherwise 0
   inputs: HK [extracellular] (activates)
   *Housekeeping positively regulates SNO1
- PTP3 [cytosol]: level 1 if S_14 = 1; otherwise 0
   inputs: HOG1-Dep [cytosol] (activates)
   *HOG1-Dep positively regulates PTP3
- SOD2 [cytosol]: level 1 if S_52 = 1; otherwise 0
   inputs: HK [extracellular] (activates)
   *Housekeeping positively regulates SOD2
- MT-ALT [cytosol]: level 1 if S_43 = 1 or S_21 = 1 or S_19 = 1 or S_47 = 1; otherwise 0
   inputs: MMI1 [cytosol] (activates), RAS2 [cytosol] (activates), MT-Frag [cytosol] (activates), PKA [cytosol] (activates)
   *MMI1 positively regulates MT-ALT *MT-Frag positively regulates MT-ALT *PKA positively regulates MT-ALT *RAS2 positively regulates MT-ALT
- AdenylateCyclase [cytosol]: level 1 if S_21 = 1 or S_16 = 1; otherwise 0
   inputs: RAS2 [cytosol] (activates), Stress [extracellular] (activates)
   *RAS2 positively regulates Adenylate Cyclase *Stress negatively regulates Adenylate Cyclase
- NDI1 [cytosol]: level 1 if S_52 = 1; otherwise 0
   inputs: HK [extracellular] (activates)
   *Housekeeping positively regulates NDI1
- SLT2 [cytosol]: level 1 if S_16 = 1 and (not (S_37 = 1) or not (S_65 = 1)) or S_65 = 1 and (not (S_37 = 1) or not (S_16 = 1)) or S_51 = 1 or S_37 = 1 and (not (S_65 = 1) or not (S_16 = 1)) or S_40 = 1 or not (S_37 = 1 or S_65 = 1 or S_51 = 1 or S_16 = 1 or S_40 = 1); otherwise 0
   inputs: SDP1 [cytosol] (dual effect), PTP2 [cytosol] (dual effect), RLM1 [cytosol] (activates), Stress [extracellular] (dual effect), Heat [extracellular] (activates)
   SLT2  protein is independently activated by Heat [1,2] and RLM1 [1,2]. PTP2, SDP1, and Stress all individually inhibit activation of SLT2 protein [1,2] PTP2, SDP1, and Stress are listed as positive regulators with certain conditions in order to get equivalent behavior to the original expression SLT2 =(!PTP2) OR (!SDP1) OR (!Stress) OR (Heat) OR (RLM1).
- NMA111-CYT [cytosol]: level 1 if S_40 = 1; otherwise 0
   inputs: Heat [extracellular] (activates)
   *Heat positively regulates NMA111-CYT